MiRNA-766-3p inhibited gastric cancer via targeting COL1A1 and regulating the PI3K/AKT signaling pathway
MiRNA-766-3p inhibits gastric cancer via targeting COL1A1 and regulating PI3K/AKT signaling pathway. Yujie Ding, et al. J Cancer. 2024;15(4). PMC10788715, F5

MiRNA-766-3p inhibited gastric cancer via targeting COL1A1 and regulating the PI3K/AKT signaling pathway. (Created with BioRender.com)

Text mining of the figure suggests these Homo sapiens genes: COL1A1, COL4A2, COL4A3, COL4A1, COL2A1, LAMA4, COL6A2, LAMA2, COL6A1, COL4A4, LAMB2, COL4A6, COL6A3, LAMC2
